An enzyme

Name of this enzyme: Transferred to 7.6.2.8
EC 3.6.3.33
Class: Hydrolases > Acting on acid anhydrides > Acting on acid anhydrides to catalyse transmembrane movement of substances

Comment:
Transferred entry: vitamin B12-transporting ATPase. Now EC 7.6.2.8, vitamin B12-transporting ATPase

History:
EC 3.6.3.33 created 2000, deleted 2018
